Possible Homo sapiens genes, matched automatically to the figure's text: ZNF185, CENPF, PPFIA4, MYO18A, CRABP2, HBG1, PHEX, PBRM1, CYP1B1, PRAME, MFAP2, CRLF1, MYBL2, SOX9, FHL1, NCAPG, STAT1, DUSP4, TG, CENPE, CAPS, SLC7A2, FGF13, LY75, KCNN4, SPRY2, KRT23, SLC29A1, DNALI1, SPRY1, SORL1, NR2F1, SPRY4, RPS23, DIRAS2, NEDD9

Caption: (A) Heatmap of 23 genes differentially expressed between LMP and HGSOC tumors in two independent GEO expression profiles, GSE17308 (9) and GSE9891 (12), organized by median fold change. (B) The “cellular movement, cancer, and cellular development” network is enriched for genes differentially expressed between LMP and HGSOC, as determined by pathway analysis. In both panels, red represents overexpression and green represents underexpression in HGSOC. Genes highlighted in orange are well-known ovarian cancer genes that have been used as biomarkers and targets for drug design.
Paper: A Systems Biology Comparison of Ovarian Cancers Implicates Putative Somatic Driver Mutations through Protein-Protein Interaction Models. Mary Qu Yang, et al. PLoS One. 2016;11(10):e0163353. PMC5082879, Fig 2
Pathway figure: Systems Biology Comparison of Ovarian Cancers Implicates Putative Somatic Driver Mutations through Protein-Protein Interaction Models
